MNXR196887: reaction in the MetaNetX namespace

Reaction: a holo-[L-tryptophyl-carrier protein] (MNXM1089767) + a holo-[L-prolyl-carrier protein] (MNXM1089878) + brevianamide F (MNXM1100339) + 2 H(+) (MNXM1) = an L-prolyl-[peptidyl-carrier protein] (MNXM1089803) + O-[S-(L-tryptophyl)pantetheine-4'-phosphoryl]-L-serine residue (MNXM164540)
Mass and charge balanced.
EC numbers: 6.3.3

The same reaction in each source database:
- MetaCyc RXN-15642: an L-prolyl-[peptidyl-carrier protein] + an L-tryptophyl-[L-tryptophyl-carrier protein] => brevianamide F + a holo-[L-prolyl-carrier protein] + a holo-[L-tryptophyl-carrier protein] + 2 H+
